Type: protein
Organism: Homo sapiens

Curated causal relations that act on it:
1. TRIM32 (E3 ubiquitin-protein ligase TRIM32) destabilizes [this protein] by ubiquitination.
  Evidence (PMID 19349376; Chlorocebus aethiops, COS-7 cell): TRIM32 is an E3 ubiquitin ligase for dysbindin. TRIM32 targets dysbindin for degradation.

Regulated entity: DBNDD1
Identifier: Q9H9R9
Protein name: Dysbindin domain-containing protein 1